3-deoxy-D-manno-octulosonate biosynthesis in Shewanella oneidensis (strain ATCC 700550 / JCM 31522 / CIP 106686 / LMG 19005 / NCIMB 14063 / MR-1)

Class: Carbohydrate biosynthesis

Sub-pathway: 3-deoxy-D-manno-octulosonate from D-ribulose 5-phosphate
Step 2 of 3: 2-dehydro-3-deoxyphosphooctonate aldolase, gene kdsA (SO_3827), UniProt Q8EAR9, EC 2.5.1.55
  D-arabinose 5-phosphate + phosphoenolpyruvate + H2O = 3-deoxy-alpha-D-manno-2-octulosonate-8-phosphate + phosphate [RHEA:14053]
  Location: Cytoplasm
  Evidence for the pathway: by sequence model
